MNXR166788: tRNA:m(4)X modification enzyme

Reaction: cytidine(4) in tRNA(Pro) (MNXM1090097) + S-adenosyl-L-methionine (MNXM1363767) = 2'-O-methylcytidine(4) in tRNA(Pro) (MNXM1090098) + S-adenosyl-L-homocysteine (MNXM1102167)
Not balanced or not checked.
Compounds:
- cytidine(4) in tRNA(Pro) (MNXM1090097; rheaG:10397)
- S-adenosyl-L-methionine (MNXM1363767; chebi:59789), C15H23N6O5S, charge 1, SMILES C[S+](CC[C@H]([NH3+])C(=O)[O-])C[C@H]1O[C@@H](N2C=NC3=C2N=CN=C3N)[C@H](O)[C@@H]1O
- 2'-O-methylcytidine(4) in tRNA(Pro) (MNXM1090098; rheaG:10398)
- S-adenosyl-L-homocysteine (MNXM1102167; chebi:57856), C14H20N6O5S, charge 0, SMILES NC1=NC=NC2=C1N=CN2[C@@H]1O[C@H](CSCC[C@H]([NH3+])C(=O)[O-])[C@@H](O)[C@H]1O
EC numbers: 2.1.1.225 (tRNA:m(4)X modification enzyme)

The same reaction in each source database:
- Rhea 32767: cytidine(4) in tRNA(Pro) + S-adenosyl-L-methionine = 2'-O-methylcytidine(4) in tRNA(Pro) + S-adenosyl-L-homocysteine + H(+)
